RHOH (Homo sapiens): relations recorded in Comparative Toxicogenomics Database
This database curates links between chemicals and genes. Its gene-to-gene pairs are inferred by rule, often only because both genes are linked to the same chemical, so the cited papers may not show a direct effect.

RHOH has its expression controlled by NOG [PMID 27188386].
RHOH is affected by (-)-anisomycin [PMID 24247028]; 15-acetyldeoxynivalenol [PMID 23792671]; 2-palmitoylglycerol [PMID 37199045]; 3-methylcholanthrene [PMID 20348232]; 4,4'-sulfonyldiphenol [PMID 30616060, 34850234]; Arsenic [PMID 27838757]; Arsenic Trioxide [PMID 20458559]; CGP 52608 [PMID 28238834]; Tetrachlorobisphenol A [PMID 31326446]; aflatoxin B1 [PMID 30157460]; all-trans-retinoic acid [PMID 21934132, 33167477]; benzo[a]pyrene [PMID 27901495]; benzoates [PMID 29472718]; bisphenol A [PMID 31601247]; cadmium dichloride [PMID 12160620]; cisplatin [PMID 27594783]; deoxynivalenol [PMID 24247028]; disodium selenite [PMID 18175754]; dorsomorphin [PMID 27188386]; entinostat [PMID 27188386]; methyl methanesulfonate [PMID 23649840]; methylmercury chloride [PMID 28001369]; nickel atom [PMID 23195993, 24768652, 25583101]; ouabain [PMID 28795476]; panobinostat [PMID 27188386].
RHOH is affected by phenylmercury acetate [PMID 26272509, 27188386]; thapsigargin [PMID 24247028]; toluene [PMID 28245982]; trichostatin A [PMID 24935251]; valproic acid [PMID 25979313].
RHOH is in a complex with AHR; RORA.